PMID:26343454 ATCAY Hsap
GO-CAM causal activity model. Organism: Homo sapiens, Mus musculus, Rattus norvegicus.

Activities:
1. protein-macromolecule adaptor activity, enabled by ATCAY [PMID 26343454]
   input: KLC1 [PMID 26343454]; ACLY [PMID 26343454]
2. protein-macromolecule adaptor activity, enabled by Atcay [PMID 26343454]
   input: Klc1 [PMID 26343454]; Acly [PMID 26343454]
3. activity of ATCAY [PMID 26343454]
   part of: positive regulation of neuron projection development [PMID 26343454]
4. activity of Atcay [PMID 26343454]
   part of: positive regulation of neuron projection development [PMID 26343454]
5. activity of Atcay [PMID 26343454]
   part of: positive regulation of neuron projection development [PMID 26343454]
6. activity of ATCAY [PMID 26343454]
   part of: positive regulation of acetylcholine secretion, neurotransmission [PMID 26343454]
7. activity of Atcay [PMID 26343454]
   part of: positive regulation of acetylcholine secretion, neurotransmission [PMID 26343454]
8. activity of ATCAY [PMID 26343454]
   part of: protein transport along microtubule (input ACLY) [PMID 26343454]
9. activity of Atcay [PMID 26343454]
   part of: protein transport along microtubule (input Acly) [PMID 26343454]
10. activity of Atcay [PMID 26343454]
   part of: regulation of protein localization [PMID 26343454]
11. kinesin binding, enabled by ATCAY [PMID 26343454]
12. protein binding, enabled by ATCAY [PMID 26343454]
Other statements:
- Atcay (active in neuron projection terminus) [PMID 26343454]

Gene products: ACLY, ATCAY, Acly, Atcay, KLC1, Klc1